Complement C1s subcomponent (Complement C1s subcomponent precursor, C1S, UniProt P09871)

Organism: Homo sapiens
EC: 3.4.21.42

Reactions it takes part in:
Complement C1r subcomponent + Complement C1s subcomponent + Calcium => C1r,C1s Complex

Function:
C1s B chain is a serine protease that combines with C1q and C1s to form C1, the first component of the classical pathway of the complement system. C1r activates C1s so that it can, in turn, activate C2 and C4